Pathway figure: Epigenome-wide DNA Methylation Analysis Implicates Neuronal and Inflammatory Signaling Pathways in Adult Murine Hepatic Tumorigenesis following Perinatal Exposure to Bisphenol A
Paper: Epigenome-wide DNA Methylation Analysis Implicates Neuronal and Inflammatory Signaling Pathways in Adult Murine Hepatic Tumorigenesis following Perinatal Exposure to Bisphenol A. Caren Weinhouse, et al. Environ Mol Mutagen. ;57(6):435-446. PMC4945497, F2
Candidate Homo sapiens genes, from OCR of the figure and alias matching: DAO, EGF, EGFR, RAF1, FRK, SRF, MOS, FLNA, ELK1, TRAF2, FAS, DAXX, MAX, CD14, TAB2, TRAF6, NLK

Caption: Unique mouse microarray gene IDs involved in Mapk signaling that overlap with human MAPK gene IDs with known interactions with BPA in The Comparative Toxicogenomics Database are shown in red.
